# SNARE complex (Cplx2, Snap25, Stx1a, Syt1, Vamp2)
Organism: Rattus norvegicus
Source: CORUM 5.0

Subunits:
1. Cplx2
2. Snap25
3. Stx1a
4. Syt1
5. Vamp2